Organism: Shewanella frigidimarina NCIMB 400
Source: RegPrecise 3
Regulator type: RNA regulatory element
Size: 3 genes in 1 operons
Method: comparative genomics reconstruction; positions are relative to the first gene's start codon

Regulated operons:
Operon thrA-thrB-thrC
  Element: CATGCTCGTTGTAAT... at -185 (score 51.8)
  thrA (Sfri_2906): Aspartokinase (EC 2.7.2.4) / Homoserine dehydrogenase (EC 1.1.1.3)
  thrB (Sfri_2905): Homoserine kinase (EC 2.7.1.39)
  thrC (Sfri_2904): Threonine synthase (EC 4.2.3.1)

Regulon: Thr_leader regulon
Biological process: Threonine biosynthesis
Regulator family: RF00506
Regulog: Thr_leader - Shewanellaceae
